NOD-like receptor signaling pathway
KEGG reference pathway map04621
Class: Organismal Systems > Immune system

Specific families of pattern recognition receptors are responsible for detecting various pathogens and generating innate immune responses. The intracellular NOD-like receptor (NLR) family contains more than 20 members in mammals and plays a pivotal role in the recognition of intracellular ligands. NOD1 and NOD2, two prototypic NLRs, sense the cytosolic presence of the bacterial peptidoglycan fragments that escaped from endosomal compartments, driving the activation of NF-{kappa}B and MAPK, cytokine production and apoptosis. On the other hand, a different set of NLRs induces caspase-1 activation through the assembly of multiprotein complexes called inflammasomes. The activated of caspase-1 regulates maturation of the pro-inflammatory cytokines IL-1B, IL-18 and drives pyroptosis.

## Interactions and regulation
  Key: -> activation, -| inhibition, => induced expression, =| repressed expression, --- binding, -+- dissociation, ..> indirect effect, -/- lost interaction, ... state change.
  SUGT1 -> NOD1
  NOD1 -> ATG16L1; RIPK2
  ATG16L1 --- ATG5; ATG12
  ATG16L1 -> GABARAP/MAP1LC
  ATG12 -> GABARAP/MAP1LC
  ATG5 --- ATG12
  ATG5 -> GABARAP/MAP1LC
  RIPK2 -> IKBKG
  IKBKG --- IKBKA/IKBKB
  IKBKA/IKBKB phosphorylates NFKBIA/NFKBIB
  NFKBIA/NFKBIB -+- NFKB1/RELA
  NFKB1/RELA -> IL1B; IL18; IL6; TNF; IL8; CXCL1_2_3; CCL2; CCL5; CAMP
  RIPK2 -> MAP3K7IP1/MAP3K7IP2/MAP3K7IP3; TRAF3
  TRAF3 -> IKBKE
  IKBKE --- TBK1; TANK
  IKBKE -> IRF3/IRF7 (phosphorylation)
  IRF3/IRF7 -> IFNA/IFNB
  MAP3K7IP1/MAP3K7IP2/MAP3K7IP3 --- MAP3K7
  MAP3K7 -> IKBKA/IKBKB; ERK; JNK; P38 (phosphorylation)
  ERK -> JUN (phosphorylation)
  JUN -> IL1B; IL18; IL6; TNF; IL8; CXCL1_2_3; CCL2; CCL5; CAMP
  P38 -> JUN (phosphorylation)
  JNK -> JUN (phosphorylation)
  SHARPIN/RBCK1/RNF31 -> RIPK2 (ubiquitination)
  XIAP -> RIPK2 (ubiquitination)
  BIRC2_3 -> RIPK2 (ubiquitination)
  CARD6 -> RIPK2
  TRIP6 -> RIPK2
  CARD9 -> RIPK2
  TRAF2/TRAF5/TRAF6 -> RIPK2
  TNFAIP3 -> RIPK2
  NOD2 -> MAVS
  MAVS -> TRAF3
  ERBIN -| NOD2
  NOD2 -> RIPK2; ATG12; ATG5; ATG16L1
  NLRX1 -| MAVS
  lef --- pagA
  pagA -> ANTXR (binding/association)
  ANTXR -> pagA
  pagA --- lef
  lef -> NLRP1
  NLRP1 --- PYCARD
  PYCARD -> CASP1
  ATP -> P2RX7
  CTSB -> NLRP3
  NLRP3 --- CARD8; PYCARD
  PYCARD --- CASP1
  BCL2 -| NLRP1
  BCL2L1 -| NLRP1
  NOD2 -> NLRP1
  IRF9 --- STAT1/STAT2
  Calcium cation -> CASR/GPRC6A
  CASR/GPRC6A -> PLCB
  PLCB -> D-myo-Inositol 1,4,5-trisphosphate
  D-myo-Inositol 1,4,5-trisphosphate -> ITPR1/ITPR2/ITPR3
  ITPR1/ITPR2/ITPR3 -> Calcium cation
  Calcium cation -> NLRP3
  RNASEL -> DHX33
  DHX33 --- MAVS
  MAVS -> NLRP3 (binding/association)
  MAVS --- MFN1/MFN2
  NEK7 -> NLRP3
  BRCC3 -> NLRP3
  GPSM3 -| NLRP3
  PYDC1 -| PYCARD
  PYDC2 -| PYCARD
  CASP8 -> CASP1
  CASP8 --- FADD
  CASP12 -| CASP1
  CARD16_17_18 -| CASP1
  CASP5 -> GSDMD
  GSDMD -> NLRP3
  CASP4 -> GSDMD
  TLR4 -> TRIF; MYD88
  TRIF -> IRF3/IRF7
  MYD88 -> IRAK4
  IRAK4 --- TRAF6
  IRAK4 -> IKBKG
  NFKBIA/NFKBIB -> NFKB1/RELA (dissociation)
  NFKB1/RELA -> NLRP3
  TRAF6 --- IKBKG
  IFNA/IFNB -> IFNAR1/IFNAR2
  IFNAR1/IFNAR2 -> JAK1; TYK2
  JAK1 --- TYK2
  JAK1 -> STAT1/STAT2
  NAMPT -> CYBB
  CYBB --- CYBA
  L-Homocysteine -> CYBB
  RIPK1/RIPK3 -> DNM1L
  TXNIP --- TXN
  TXNIP -> NLRP3
  SUGT1 -> NLRP3
  SUGT1 --- HSP90A
  HSP90A --- NLRP3
  NLRP6 --- PYCARD
  Nitric oxide -| NLRP3
  IRGM -| NLRP3
  MEFV --- PSTPIP1
  MEFV -| PYCARD
  yopJ -> NLRP12
  NLRP12 --- PYCARD
  NAIP -> NLRC4
  NLRC4 --- PYCARD
  NLRP7 --- PYCARD
  CASP1 -> IL1B; IL18; GSDMD
  NLRP12 -| NFKB1/RELA
  RHOA -> PKN1/PKN2
  IFI16 -| AIM2
  AIM2 --- PYCARD
  TP53BP1 -| AIM2
  PRKCD -> NLRC4 (phosphorylation)
  POP3 -| AIM2
  IFI16 -> STING1
  STING1 -> TBK1
  TBK1 -> IRF3/IRF7; NFKB1/RELA
  NFKB1/RELA -> IFNA/IFNB
  the complex of PKN1/PKN2 + YWHAE -| MEFV (phosphorylation)
  MEFV --- PYCARD
  IFI16 --- PYCARD
  PSTPIP1 -> MEFV

## Orthologs on the map
  ribonuclease L (RNASEL, K01165): human RNASEL
  cathepsin B (CTSB, K01363) [EC 3.4.22.1]: human CTSB
  caspase 1 (CASP1, K01370) [EC 3.4.22.36]: human CASP1
  apoptosis regulator Bcl-2 (BCL2, K02161): human BCL2
  FAS-associated death domain protein (FADD, K02373): human FADD
  flagellin (fliC, hag, K02406): E. coli fliC
  nuclear factor NF-kappa-B p105 subunit (NFKB1, K02580): human NFKB1
  NF-kappa-B inhibitor beta (NFKBIB, K02581): human NFKBIB
  receptor-interacting serine/threonine-protein kinase 1 (RIPK1, RIP1, K02861) [EC 2.7.11.1]: human RIPK1
  tumor necrosis factor superfamily, member 2 (TNF, TNFA, K03156): human TNF
  TNF receptor-associated factor 2 (TRAF2, K03173) [EC 2.3.2.27]: human TRAF2
  TNF receptor-associated factor 3 (TRAF3, K03174): human TRAF3
  TNF receptor-associated factor 6 (TRAF6, K03175) [EC 2.3.2.27]: human TRAF6
  pannexin 1 (PANX1, K03443): human PANX1
  nicotinamide phosphoribosyltransferase (NAMPT, K03462) [EC 2.4.2.12]: human NAMPT
  thioredoxin (TXN, trxA, K03671): human TXN2, TXN; budding yeast TRX3, TRX2, TRX1; E. coli trxA
  molecular chaperone HtpG (HSP90A, htpG, K04079): human HSP90AA1, HSP90AB1; budding yeast HSC82, HSP82; E. coli htpG
  mitogen-activated protein kinase 1/3 (ERK, MAPK1_3, K04371) [EC 2.7.11.24]: human MAPK1, MAPK3; budding yeast FUS3, KSS1
  caspase 4 (CASP4, CASP11, K04394) [EC 3.4.22.57, 3.4.22.64]: human CASP4
  caspase 5 (CASP5, K04395) [EC 3.4.22.58]: human CASP5
  caspase 8 (CASP8, K04398) [EC 3.4.22.61]: human CASP8
  TAK1-binding protein 1 (MAP3K7IP1, TAB1, K04403): human TAB1
  TAK1-binding protein 2 (MAP3K7IP2, TAB2, K04404): human TAB2
  mitogen-activated protein kinase kinase kinase 7 (MAP3K7, TAK1, K04427) [EC 2.7.11.25]: human MAP3K7
  mitogen-activated protein kinase 8/9/10 (c-Jun N-terminal kinase) (JNK, K04440) [EC 2.7.11.24]: human MAPK8, MAPK9, MAPK10
  p38 MAP kinase (P38, K04441) [EC 2.7.11.24]: human MAPK14, MAPK11, MAPK13, MAPK12; budding yeast HOG1
  transcription factor AP-1 (JUN, K04448): human JUN
  inhibitor of nuclear factor kappa-B kinase subunit alpha (IKBKA, IKKA, K04467) [EC 2.7.11.10]: human CHUK
  Ras homolog gene family, member A (RHOA, K04513): human RHOA; budding yeast RHO1
  interleukin 1 beta (IL1B, K04519): human IL1B
  Bcl-2-like 1 (apoptosis regulator Bcl-X) (BCL2L1, bcl-xL, K04570): human BCL2L1
  calcium-sensing receptor (CASR, K04612): human CASR
  G protein-coupled receptor family C group 6 member A (GPRC6A, K04622): human GPRC6A
  interferon regulatory factor 9 (IRF9, ISGF3G, K04693): human IRF9
  E3 ubiquitin-protein ligase XIAP (XIAP, BIRC4, K04725) [EC 2.3.2.27]: human XIAP
  myeloid differentiation primary response protein MyD88 (MYD88, K04729): human MYD88
  interleukin-1 receptor-associated kinase 4 (IRAK4, K04733) [EC 2.7.11.1]: human IRAK4
  NF-kappa-B inhibitor alpha (NFKBIA, K04734): human NFKBIA
  transcription factor p65 (RELA, K04735): human RELA
  caspase 12 (CASP12, K04741) [EC 3.4.22.-]: human CASP12
  inositol 1,4,5-triphosphate receptor type 1 (ITPR1, K04958): human ITPR1
  inositol 1,4,5-triphosphate receptor type 2 (ITPR2, K04959): human ITPR2
  inositol 1,4,5-triphosphate receptor type 3 (ITPR3, K04960): human ITPR3
  transient receptor potential cation channel subfamily V member 2 (TRPV2, K04971): human TRPV2
  transient receptor potential cation channel subfamily M member 2 (TRPM2, K04977) [EC 3.6.1.13]: human TRPM2
  transient receptor potential cation channel subfamily M member 7 (TRPM7, CHAK1, K04982) [EC 2.7.11.1]: human TRPM7
  interferon receptor 1 (IFNAR1, K05130): human IFNAR1
  interferon receptor 2 (IFNAR2, K05131): human IFNAR2
  P2X purinoceptor 7 (P2RX7, K05220): human P2RX7
  defensin, alpha (DEFA, K05230): human DEFA1, DEFA3, DEFA4, DEFA5, DEFA6, DEFA1B
  interleukin 6 (IL6, K05405): human IL6
  TANK-binding kinase 1 (TBK1, K05410) [EC 2.7.11.10]: human TBK1
  interferon regulatory factor 3 (IRF3, K05411): human IRF3
  interferon alpha (IFNA, K05414): human IFNA1, IFNA2, IFNA4, IFNA5, IFNA6, IFNA7, IFNA8, IFNA10, IFNA13, IFNA14, IFNA16, IFNA17, IFNA21
  interferon beta (IFNB, K05415): human IFNB1
  interleukin 18 (IL18, IL1F4, K05482): human IL18
  C-X-C motif chemokine 1/2/3 (CXCL1_2_3, GRO, K05505): human CXCL1, CXCL2, CXCL3
  toll-like receptor adapter molecule 1 (TRIF, K05842): human TICAM1
  phosphatidylinositol phospholipase C, beta (PLCB, K05858) [EC 3.1.4.11]: human PLCB1, PLCB2, PLCB3, PLCB4
  voltage-dependent anion channel protein 1 (VDAC1, K05862): human VDAC1
  mitofusin 2 (MFN2, FZO1, K06030) [EC 3.6.5.-]: human MFN2; budding yeast FZO1
  novel protein kinase C delta type (PRKCD, K06068) [EC 2.7.11.13]: human PRKCD, PRKCE, PRKCH, PRKCQ
  serine/threonine-protein kinase N1 (PKN1, K06071) [EC 2.7.11.13]: human PKN3, PKN1, PKN2
  14-3-3 protein epsilon (YWHAE, K06630): human YWHAE; budding yeast BMH2, BMH1
  inhibitor of nuclear factor kappa-B kinase subunit beta (IKBKB, IKKB, K07209) [EC 2.7.11.10]: human IKBKB
  inhibitor of nuclear factor kappa-B kinase subunit gamma (IKBKG, IKKG, K07210): human IKBKG
  inhibitor of nuclear factor kappa-B kinase subunit epsilon (IKBKE, IKKE, K07211) [EC 2.7.11.10]: human IKBKE
  cytochrome b-245, alpha polypeptide (CYBA, P22PHOX, K08009): human CYBA
  ubiquitin-like protein ATG12 (ATG12, K08336): human ATG12; budding yeast ATG12
  autophagy-related protein 5 (ATG5, K08339): human ATG5; budding yeast ATG5
  GABA(A) receptor-associated protein (GABARAP, ATG8, K08341): human GABARAP, GABARAPL2, GABARAPL1; budding yeast ATG8
  YopJ protease family (yopJ, K08598)
  anthrax lethal toxin endopeptidase (lef, K08645) [EC 3.4.24.83]
  nucleotide-binding oligomerization domain-containing protein 1 (NOD1, CARD4, K08727): human NOD1
  receptor-interacting serine/threonine-protein kinase 2 (RIPK2, K08846) [EC 2.7.11.1]: human RIPK2
  receptor-interacting serine/threonine-protein kinase 3 (RIPK3, K08847) [EC 2.7.11.1]: human RIPK3
  interferon regulatory factor 7 (IRF7, K09447): human IRF7
  TNF receptor-associated factor 5 (TRAF5, K09849): human TRAF5
  interleukin 8 (IL8, CXCL8, K10030): human CXCL8
  toll-like receptor 4 (TLR4, CD284, K10160): human TLR4
  nucleotide-binding oligomerization domain-containing protein 2 (NOD2, CARD15, K10165): human NOD2
  microtubule-associated protein 1 light chain (MAP1LC, K10435): human MAP1LC3BP1, MAP1LC3C, MAP1LC3B2, MAP1LC3B, MAP1LC3A
  RanBP-type and C3HC4-type zinc finger-containing protein 1 (RBCK1, HOIL1, K10630) [EC 2.3.2.31]: human RBCK1
  protective antigen (pagA, K11030)
  Janus kinase 1 (JAK1, K11217) [EC 2.7.10.2]: human JAK1
  non-receptor tyrosine-protein kinase TYK2 (TYK2, K11219) [EC 2.7.10.2]: human TYK2
  signal transducer and activator of transcription 1 (STAT1, K11220): human STAT1
  signal transducer and activator of transcription 2 (STAT2, K11221): human STAT2
  tumor necrosis factor, alpha-induced protein 3 (TNFAIP3, A20, K11859) [EC 3.4.19.12]: human TNFAIP3
  BRCA1/BRCA2-containing complex subunit 3 (BRCC3, BRCC36, K11864) [EC 3.4.19.-]: human BRCC3
  E3 ubiquitin-protein ligase RNF31 (RNF31, HOIP, K11974) [EC 2.3.2.31]: human RNF31
  C-C motif chemokine 5 (CCL5, K12499): human CCL5
  mitochondrial antiviral-signaling protein (MAVS, IPS1, K12648): human MAVS
  TRAF family member-associated NF-kappa-B activator (TANK, K12650): human TANK
  NLR family member X1 (NLRX1, K12653): human NLRX1
  stimulator of interferon genes protein (STING1, TMEM173, K12654): human STING1
  thyroid receptor-interacting protein 6 (TRIP6, K12792): human TRIP6
  TAK1-binding protein 3 (MAP3K7IP3, TAB3, K12793): human TAB3
  caspase recruitment domain-containing protein 9 (CARD9, K12794): human CARD9
  suppressor of G2 allele of SKP1 (SUGT1, SGT1, K12795): human SUGT1; budding yeast SGT1
  erbb2-interacting protein (ERBIN, ERBB2IP, K12796): human ERBIN
  caspase recruitment domain-containing protein 6 (CARD6, K12797): human CARD6
  NACHT, LRR and PYD domains-containing protein 1 (NLRP1, CARD7, K12798): human NLRP1
  apoptosis-associated speck-like protein containing a CARD (PYCARD, ASC, K12799): human PYCARD
  NACHT, LRR and PYD domains-containing protein 3 (NLRP3, PYPAF1, K12800): human NLRP3
  caspase recruitment domain-containing protein 8 (CARD8, CARDINAL, K12801): human CARD8
  pyrin domain-containing protein 1 (PYDC1, K12802): human PYDC1
  pyrin (MEFV, K12803): human MEFV
  proline-serine-threonine phosphatase interacting protein 1 (PSTPIP1, K12804): human PSTPIP1
  NLR family CARD domain-containing protein 4 (NLRC4, CARD12, K12805): human NLRC4
  caspase recruitment domain-containing protein 16/17/18 (CARD16_17_18, K12806): human CARD16, CARD18
  baculoviral IAP repeat-containing protein 1 (NAIP, BIRC1, K12807): human NAIP
  absent in melanoma 2 (AIM2, K12966): human AIM2
  cathelicidin antimicrobial peptide (CAMP, LL37, K13916): human CAMP
  immunity-related GTPase family M protein (IRGM, LRG47, K14139) [EC 3.6.5.-]: human IRGM
  2'-5'-oligoadenylate synthetase (OAS, K14216) [EC 2.7.7.84]: human OAS1, OAS2, OAS3
  C-C motif chemokine 2 (CCL2, MCP1, K14624): human CCL2
  voltage-dependent anion channel protein 2 (VDAC2, K15040): human VDAC2; budding yeast POR2, POR1
  voltage-dependent anion channel protein 3 (VDAC3, K15041): human VDAC3
  G-protein signaling modulator 3 (GPSM3, AGS4, K15838): human GPSM3
  baculoviral IAP repeat-containing protein 2/3 (BIRC2_3, K16060): human BIRC2, BIRC3
  dynamin 1-like protein (DNM1L, DNM1, K17065) [EC 3.6.5.5]: human DNM1L; budding yeast DNM1
  ATP-dependent RNA helicase DHX33 (DHX33, K17820) [EC 5.6.2.6]: human DHX33
  autophagy-related protein 16-1 (ATG16L1, K17890): human ATG16L1
  calcium uniporter protein, mitochondrial (MCU, K20858): human MCU
  NACHT, LRR and PYD domains-containing protein 6 (NLRP6, NALP6, K20863): human NLRP6
  NACHT, LRR and PYD domains-containing protein 7 (NLRP7, NALP7, K20864): human NLRP7
  NACHT, LRR and PYD domains-containing protein 12 (NLRP12, K20865): human NLRP12
  serine/threonine-protein kinase Nek7 (NEK7, K20876) [EC 2.7.11.34]: human NEK7
  shank-associated RH domain-interacting protein (SHARPIN, K20894): human SHARPIN
  guanylate-binding protein 2 (GBP2, K20897): human GBP2
  guanylate-binding protein 5 (GBP5, K20898): human GBP5
  guanylate-binding protein 1/3/4/7 (GBP1_3_4_7, K20899): human GBP4, GBP1, GBP3, GBP7
  anthrax toxin receptor (ANTXR, K20909): human ANTXR2, ANTXR1
  thioredoxin-interacting protein (TXNIP, K20910): human TXNIP
  pyrin domain-containing protein 2 (PYDC2, POP2, K20911): human PYDC2
  gamma-interferon-inducible protein 16 (IFI16, K20914): human IFI16
  tumor suppressor p53-binding protein 1 (TP53BP1, P202, K20915): human TP53BP1
  pyrin domain-only protein 3 (POP3, K20916): human PYDC5
  gasdermin-D (GSDMD, K20917): human GSDMD
  beta-defensin 4 (DEFB4, K21100): human DEFB4B, 124906748, DEFB4A
  mitofusin 1 (MFN1, K21356) [EC 3.6.5.-]: human MFN1
  NADPH oxidase 2 (CYBB, NOX2, K21421) [EC 1.-.-.-]: human CYBB
  beta-defensin 103 (DEFB103, K23126): human 124906744, DEFB103A, DEFB103B
  serine/threonine-protein kinase N2 (PKN2, K23691) [EC 2.7.11.13]: human PKN2

## Compounds
  ATP (C00002)
  Calcium cation (C00076)
  L-Homocysteine (C00155)
  Potassium cation (C00238)
  Nitric oxide (C00533)
  D-myo-Inositol 1,4,5-trisphosphate (C01245)

## Network elements (human)
  Oligoadenylate synthetase (OAS)/RNase L pathway (N00515)
  NLRP3 inflammasome signaling pathway (N00742)
  NLRC4 inflammasome signaling pathway (N00867)
  Pyrin inflammasome signaling pathway (N00868)
  Non-canonical inflammasome signaling pathway (N00934)
  NOD-NFKB signaling pathway (N00940)
  NLRP1 inflammasome signaling pathway (N01567)
  Regulation of NLRP3 inflammasome signaling pathway, NLRP3 inhibition (N01568)
  NALP12 inflammasome signaling pathway (N01569)
  Regulation of Pyrin inflammasome signaling pathway, PSTPIP1 (N01570)

## Related pathways
  Peptidoglycan biosynthesis (map00550)
  Bacterial secretion system (map03070)
  MAPK signaling pathway (map04010)
  NF-kappa B signaling pathway (map04064)
  Autophagy - animal (map04140)
  Toll-like receptor signaling pathway (map04620)

## References
  Vandenabeele P and Bertrand MJ. The role of the IAP E3 ubiquitin ligases in regulating pattern-recognition receptor signalling. Nat Rev Immunol 12:833-44 (2012) doi:10.1038/nri3325
  Strober W et al. Signalling pathways and molecular interactions of NOD1 and NOD2. Nat Rev Immunol 6:9-20 (2006) doi:10.1038/nri1747
  Estornes Y and Bertrand MJ. IAPs, regulators of innate immunity and inflammation. Semin Cell Dev Biol 39:106-14 (2015) doi:10.1016/j.semcdb.2014.03.035
  Jakopin Z. Nucleotide-binding oligomerization domain (NOD) inhibitors: a rational approach toward inhibition of NOD signaling pathway. J Med Chem 57:6897-918 (2014) doi:10.1021/jm401841p
  Caruso R et al. NOD1 and NOD2: signaling, host defense, and inflammatory disease. Immunity 41:898-908 (2014) doi:10.1016/j.immuni.2014.12.010
  Murray PJ. Beyond peptidoglycan for Nod2. Nat Immunol 10:1053-4 (2009) doi:10.1038/ni1009-1053
  Lecat A et al. The protein Nod2: an innate receptor more complex than previously assumed. Biochem Pharmacol 80:2021-31 (2010) doi:10.1016/j.bcp.2010.07.016
  Man SM and Kanneganti TD. Converging roles of caspases in inflammasome activation, cell death and innate immunity. Nat Rev Immunol 16:7-21 (2016) doi:10.1038/nri.2015.7
  Broz P and Dixit VM. Inflammasomes: mechanism of assembly, regulation and signalling. Nat Rev Immunol 16:407-20 (2016) doi:10.1038/nri.2016.58
  Man SM and Kanneganti TD. Regulation of inflammasome activation. Immunol Rev 265:6-21 (2015) doi:10.1111/imr.12296
  Jo EK et al. Molecular mechanisms regulating NLRP3 inflammasome activation. Cell Mol Immunol 13:148-59 (2016) doi:10.1038/cmi.2015.95
  Broz P and Monack DM. Newly described pattern recognition receptors team up against intracellular pathogens. Nat Rev Immunol 13:551-65 (2013) doi:10.1038/nri3479
  Rathinam VA et al. Regulation of inflammasome signaling. Nat Immunol 13:333-42 (2012) doi:10.1038/ni.2237
  Sutterwala FS et al. Mechanism of NLRP3 inflammasome activation. Ann N Y Acad Sci 1319:82-95 (2014) doi:10.1111/nyas.12458
  Latz E et al. Activation and regulation of the inflammasomes. Nat Rev Immunol 13:397-411 (2013) doi:10.1038/nri3452
  Blander JM. A long-awaited merger of the pathways mediating host defence and programmed cell death. Nat Rev Immunol 14:601-18 (2014) doi:10.1038/nri3720
  von Moltke J et al. Recognition of bacteria by inflammasomes. Annu Rev Immunol 31:73-106 (2013) doi:10.1146/annurev-immunol-032712-095944
  Abais JM et al. Redox regulation of NLRP3 inflammasomes: ROS as trigger or effector? Antioxid Redox Signal 22:1111-29 (2015) doi:10.1089/ars.2014.5994
  Storek KM and Monack DM. Bacterial recognition pathways that lead to inflammasome activation. Immunol Rev 265:112-29 (2015) doi:10.1111/imr.12289
  Hu H and Sun SC. Ubiquitin signaling in immune responses. Cell Res 26:457-83 (2016) doi:10.1038/cr.2016.40
  Guo H et al. Inflammasomes: mechanism of action, role in disease, and therapeutics. Nat Med 21:677-87 (2015) doi:10.1038/nm.3893
  Man SM and Kanneganti TD. Gasdermin D: the long-awaited executioner of pyroptosis. Cell Res 25:1183-4 (2015) doi:10.1038/cr.2015.124
  Rathinam VA et al. TRIF licenses caspase-11-dependent NLRP3 inflammasome activation by gram-negative bacteria. Cell 150:606-19 (2012) doi:10.1016/j.cell.2012.07.007
  Kerur N et al. IFI16 acts as a nuclear pathogen sensor to induce the inflammasome in response to Kaposi Sarcoma-associated herpesvirus infection. Cell Host Microbe 9:363-75 (2011) doi:10.1016/j.chom.2011.04.008
  Heilig R and Broz P. Function and mechanism of the pyrin inflammasome. Eur J Immunol 48:230-238 (2018) doi:10.1002/eji.201746947
  Chakrabarti A et al. RNase L activates the NLRP3 inflammasome during viral infections. Cell Host Microbe 17:466-77 (2015) doi:10.1016/j.chom.2015.02.010
  PubMed ids linked to this entry: 16493424, 19767725, 20643110, 21575908, 22430786, 22819539, 23124073, 23215645, 23702978, 23846113, 24707857, 24718315, 24840700, 25145756, 25330206, 25526305, 25816776, 25879280, 25879288, 26121197, 26482951, 26549800, 26655628, 27012466, 27291964, 29148036
